MNXR147884: D-Lysine:2-oxocarboxylate aminotransferase

Reaction: D-lysine + 2-Oxo acid = a D-alpha-amino acid + 6-amino-2-oxohexanoate
Not balanced or not checked.
EC numbers: 2.6.1.21 (D-amino-acid transaminase)

The same reaction in each source database:
- ModelSEED rxn11968 (D-Lysine:2-oxocarboxylate aminotransferase; R02851): D-Lysine + 2-Oxo acid = 2-Oxo-6-aminocaproate + D-Amino acid
